How the love of muscle can break a heart: Impact of anabolic androgenic steroids on skeletal muscle hypertrophy, metabolic and cardiovascular health
How the love of muscle can break a heart: Impact of anabolic androgenic steroids on skeletal muscle hypertrophy, metabolic and cardiovascular health. Deaglan McCullough, et al. Rev Endocr Metab Disord. 2021;22(2):389-405. PMC8087567, F1

Genomic and non-genomic mechanisms of AAS induced skeletal muscle hypertrophy and mechanisms of insulin signalling and resistance. Genomic pathway: Androgen binding of the AR complex causes translocation to the nucleus following dissociation of heat shock proteins (HSP). The androgen/AR complex regulates gene transcription on the androgen response element (ARE) of DNA. Non-genomic pathway: In addition to the AR, androgens can activate other membrane-bound receptors such as EGFR and SHBGR. This causes an increase in intracellular calcium (Ca2+), activation of several second messenger signalling such as extracellular regulated kinases 1/2 (ERK 1/2), protein kinase A (PKA), calmodulin (CaM) and phosphatidylinositol-3-phosphate kinase (PI3K)/Akt/mTORc1 pathways and deactivation of myostatin pathway. Activation of these genomic and non-genomic pathways leads to skeletal muscle hypertrophy via upregulating gene transcription of anabolic genes, nutrient sensing, storage and transporting. While also upregulating satellite cell proliferation, differentiation, MPS and inhibiting muscle protein breakdown (MPB). Insulin/IGF-1 signalling pathway: Insulin/IGF-1 bind to the insulin/IGF-1 receptor on the cell membrane inflicting tyrosine phosphorylation. The now activated receptor causes phosphorylation of insulin receptor substrate-1/2 (IRS-1/2) activating the PI3K/Akt signalling cascade leading to satellite cell proliferation; MPS via mTORc1, 4E-binding protein 1 (4E BP1) and p70 S6 kinase 1 (S6K1) activation; glucose uptake via GLUT4 translocation and inhibition of forkhead O transcription factor (FOXO) leading to reduced MPB. Abnormal levels of circulating fatty acids and inflammatory cytokines result in serine/threonine phosphorylation of IRS-1 causing insulin resistance.

Automatic matches of the figure's words to Homo sapiens gene names (unchecked): AR, EGFR, IRS1
